Reaction: 1-Chloro-2,3-propandiol <-> HCl + Glycidol (SABIO-RK)

Agrobacterium tumefaciens: In C-halide compounds (EC 3.8.1), hheC (Q93D82). Source: Kinetic mechanism and enantioselectivity of halohydrin dehalogenase from Agrobacterium radiobacter (PMID 12731879).
  1-Chloro-2,3-propandiol => HCl + Glycidol; rate law Michaelis-Menten; recombinant; pH 7.5, 30 °C; Km(1-Chloro-2,3-propandiol) 0.0022 M, kcat 3.7 s^-1, kcat/Km(1-Chloro-2,3-propandiol) 1700 M^-1 s^-1